urate biosynthesis/inosine 5'-phosphate degradation

Organism: Mus musculus
Source: MouseCyc (gene list; steps from MetaCyc)

Reaction steps:
1. IMP + H2O + NAD+ <=> XMP + NADH + H+ (EC 1.1.1.205; IMP-DEHYDROG-RXN)
2. XMP + H2O => xanthosine + phosphate (EC 3.1.3.5; XMPXAN-RXN)
3. xanthosine + phosphate <=> xanthine + α-D-ribose-1-phosphate (EC 2.4.2.1; XANTHOSINEPHOSPHORY-RXN)
4. xanthine + NAD+ + H2O <=> urate + NADH + H+ (EC 1.17.1.4; RXN0-901)

Genes (9): Impdh1, Impdh2, Nt5e, Nt5c1b, Nt5dc2, Nt5c2, Pnp, Pnp2, Xdh

Identifier: PWY-5695
Synonyms: IMP degradation; urate biosynthesis
Pathway class: Purine Nucleotide Degradation
Part of: purine nucleotides degradation II (aerobic); ureide biosynthesis
Expected taxonomic range: Bacteria; Metazoa; Fabaceae
